One subsystem of iECO111_1330, a genome-scale metabolic model of Escherichia coli O111:H- str. 11128: 11 reactions and 38 genes.

reaction | equation | compartment | EC | gene rule | PMID
Acetate kinase | Acetate + ATP ⇌ Acetyl phosphate + ADP | cytosol | 2.7.2.15, 2.7.2.1 | tdcD or ackA or purT | -
Phosphotransacetylase | Acetyl-CoA + Phosphate ⇌ Acetyl phosphate + CoA | cytosol | 2.3.1.8 | pta or eutI | -
Acetyl-CoA synthetase | Acetate + ATP + CoA → Acetyl-CoA + AMP + Diphosphate | cytosol | 6.2.1.1 | acs | -
Acetaldehyde dehydrogenase (acetylating) | Acetaldehyde + CoA + NAD+ ⇌ Acetyl-CoA + H+ + NADH | cytosol | 1.2.1.10 | mhpF or adhE | -
Pyruvate synthase | CoA + 2 Flavodoxin semi oxidized + Pyruvate ⇌ Acetyl-CoA + CO2 + 2 Flavodoxin reduced + H+ | cytosol | - | (fldA and ydbK) or (fldB and ydbK) | -
Alcohol dehydrogenase (ethanol) | Ethanol + NAD+ ⇌ Acetaldehyde + H+ + NADH | cytosol | 1.1.1.71, 1.1.1.1 | adhP or adhE or frmA | -
D-lactate dehydrogenase | D-Lactate + NAD+ ⇌ H+ + NADH + Pyruvate | cytosol | 1.1.1.28 | dld or ldhA | -
Pyruvate formate lyase | CoA + Pyruvate → Acetyl-CoA + Formate | cytosol | 2.3.1.54 | (pflA and pflB) or (pflA and tdcE) or (pflD and pflC) or ((pflA and pflB) and yfiD) | -
Formate-hydrogen lyase | Formate + H+ → CO2 + Hydrogen | cytosol | - | (fdhF and (hyfA and hyfB and hyfC and hyfD and hyfE and hyfF and hyfG and hyfH and hyfI and hyfJ)) or (fdhF and (hycG and hycF and hyfG and hycD and hycC and hycB)) | - Closed in the default model.
Pyruvate flavodoxin oxidoreductase | CoA + Flavodoxin (oxidized) - obsolete + H+ + Pyruvate → Acetyl-CoA + CO2 + Flavodoxin (reduced) - obsolete | cytosol | 1.2.7.-, 1.2.7.1 | (fldA and ydbK) or (fldB and ydbK) | -
Oxaloacetate decarboxylase | H+ + Oxaloacetate → CO2 + Pyruvate | cytosol | 4.1.1.3, 1.1.1.38, 1.1.1.40 | eda | -

Genes: mhpF, adhE, tdcD, ackA, purT, acs, adhP, frmA, fdhF, hyfA, hyfB, hyfC, hyfD, hyfE, hyfF, hyfG, hyfH, hyfI, hyfJ, hycG, hycF, hycD, hycC, hycB, dld, ldhA, eda, pflA, pflB, tdcE, pflD, pflC, yfiD, fldA, ydbK, fldB, pta, eutI

Subsystem: Pyruvate Metabolism